Curated chemical-gene interactions, Comparative Toxicogenomics Database
Organism: Sus scrofa

Effects on cell and tissue processes:
- [deoxynivalenol affects regulation of metabolic process] which results in decreased abundance of the compound, in Serum (PMID 35307453)

Compound: 13-hydroperoxy-9,11-octadecadienoic acid (MeSH C038649)
